SBML model, repository IMTAltiStudiLucca/ERODE4.18: Cortical Area Development

Publication: PMID 20862356

The cerebral cortex is divided into many functionally distinct areas. The emergence of these areas during neural development is dependent on the expression patterns of several genes. Along the anterior-posterior axis, gradients of Fgf8, Emx2, Pax6, Coup-tfi, and Sp8 play a particularly strong role in specifying areal identity. However, our understanding of the regulatory interactions between these genes that lead to their confinement to particular spatial patterns is currently qualitative and incomplete. We therefore used a computational model of the interactions between these five genes to determine which interactions, and combinations of interactions, occur in networks that reproduce the anterior-posterior expression patterns observed experimentally. The model treats expression levels as Boolean, reflecting the qualitative nature of the expression data currently available. We simulated gene expression patterns created by all possible networks containing the five genes of interest. We found that only of these networks were able to reproduce the experimentally observed expression patterns. These networks all lacked certain interactions and combinations of interactions including auto-regulation and inductive loops. Many higher order combinations of interactions also never appeared in networks that satisfied our criteria for good performance. While there was remarkable diversity in the structure of the networks that perform well, an analysis of the probability of each interaction gave an indication of which interactions are most likely to be present in the gene network regulating cortical area development. We found that in general, repressive interactions are much more likely than inductive ones, but that mutually repressive loops are not critical for correct network functioning. Overall, our model illuminates the design principles of the gene network regulating cortical area development, and makes novel predictions that can be tested experimentally.

Compartments: cytosol

Species
- Fgf8: symbol S_1; initial 0; levels 0-1. Fibroblast growth factor 8 (mouse) UniProt Accession ID: P37237 Fibroblast growth factor 8 (human) UniProt Accession ID: P55075
- Pax6: symbol S_2; initial 0; levels 0-1. Paired box 6 [Homo sapiens(human)]
- Emx2: symbol S_3; initial 0; levels 0-1. Empty spiracles homeobox 2 [Homo sapiens (human)]
- Sp8: symbol S_4; initial 0; levels 0-1. Sp8 transcription factor [Homo sapiens (human)]
- Coup_fti: symbol S_5; initial 0; levels 0-1. Nuclear receptor subfamily 2, group F, member 1 [Homo sapiens (human)] UniProt ID :P10589

Logical rules
- Fgf8: level 1 if S_1 = 1 and S_4 = 1 and not (S_3 = 1); otherwise 0
   inputs: Emx2 (inhibits), Fgf8 (activates), Sp8 (activates)
- Pax6: level 1 if S_4 = 1 and not (S_3 = 1 or S_5 = 1); otherwise 0
   inputs: Emx2 (inhibits), Coup_fti (inhibits), Sp8 (activates)
   Sp8 activates Pax6. Coup ftI and emx2 inhibit Pax6 and are dominant over sp8 [1].
- Emx2: level 1 if S_5 = 1 and not (S_2 = 1 or S_4 = 1 or S_1 = 1); otherwise 0
   inputs: Pax6 (inhibits), Coup_fti (activates), Fgf8 (inhibits), Sp8 (inhibits)
   Coup fti activates Emx2 while Fgf8, Pax6 and Sp8 all inactivate Emx2 [1].
- Sp8: level 1 if S_1 = 1 and not (S_3 = 1); otherwise 0
   inputs: Emx2 (inhibits), Fgf8 (activates)
   Fgf8 activates Sp8, while Emx2 inhibits Sp8 and is dominant over Fgf8 [1].
- Coup_fti: level 1 if not (S_1 = 1 or S_4 = 1) or not (S_1 = 1 or S_4 = 1); otherwise 0
   inputs: Fgf8 (inhibits), Sp8 (inhibits)
   Both Fgf8 and Sp8 are inhibitors of Coup fti [1].